Organism: Xylella fastidiosa (strain 9a5c)

Sub-pathway: N-acetyl-alpha-D-glucosamine 1-phosphate from alpha-D-glucosamine 6-phosphate (route II)
Step 2 of 2: Bifunctional protein GlmU, gene glmU (XF_1140), UniProt Q9PE88, EC 2.7.7.23, 2.3.1.157
  alpha-D-glucosamine 1-phosphate + acetyl-CoA = N-acetyl-alpha-D-glucosamine 1-phosphate + CoA + H(+) [RHEA:13725]
  N-acetyl-alpha-D-glucosamine 1-phosphate + UTP + H(+) = UDP-N-acetyl-alpha-D-glucosamine + diphosphate [RHEA:13509]
  Cofactors: Mg(2+)
  Location: Cytoplasm
  Evidence for the pathway: by sequence model

Sub-pathway: UDP-N-acetyl-alpha-D-glucosamine from N-acetyl-alpha-D-glucosamine 1-phosphate
Step 1 of 1: Bifunctional protein GlmU, gene glmU (XF_1140), UniProt Q9PE88, EC 2.7.7.23, 2.3.1.157
  alpha-D-glucosamine 1-phosphate + acetyl-CoA = N-acetyl-alpha-D-glucosamine 1-phosphate + CoA + H(+) [RHEA:13725]
  N-acetyl-alpha-D-glucosamine 1-phosphate + UTP + H(+) = UDP-N-acetyl-alpha-D-glucosamine + diphosphate [RHEA:13509]
  Cofactors: Mg(2+)
  Location: Cytoplasm
  Evidence for the pathway: by sequence model

Pathway: UDP-N-acetyl-alpha-D-glucosamine biosynthesis (nucleotide-sugar biosynthesis) in Xylella fastidiosa (strain 9a5c).
